ETT1 (SGD:S000005577)
Organism: Saccharomyces cerevisiae S288C
Type: Gene Ontology causal activity model

Annotated activities:
- ETT1 has no recorded molecular function [no data found: GO_REF:0000015]
- ETT1 acts in translational termination [mutant phenotype: PMID 20630870]
Other statements:
- ETT1 (located in nucleus) [direct assay: PMID 10684247]